Protoporphyrin-IX biosynthesis in Psychromonas ingrahamii (strain DSM 17664 / CCUG 51855 / 37)

Class: Porphyrin-containing compound metabolism

Sub-pathway: 5-aminolevulinate from L-glutamyl-tRNA(Glu)
Step 1 of 2: Glutamyl-tRNA reductase, gene hemA (Ping_1606), UniProt A1SV88, EC 1.2.1.70
  (S)-4-amino-5-oxopentanoate + tRNA(Glu) + NADP(+) = L-glutamyl-tRNA(Glu) + NADPH + H(+) [RHEA:12344]
  Function: Catalyzes the NADPH-dependent reduction of glutamyl-tRNA(Glu) to glutamate 1-semialdehyde (GSA).
  Evidence for the pathway: by sequence model
Step 2 of 2: Glutamate-1-semialdehyde 2,1-aminomutase, gene hemL (Ping_0865), UniProt A1ST92, EC 5.4.3.8
  (S)-4-amino-5-oxopentanoate = 5-aminolevulinate [RHEA:14265]
  Cofactors: pyridoxal 5'-phosphate
  Location: Cytoplasm
  Evidence for the pathway: by sequence model

Sub-pathway: coproporphyrinogen-III from 5-aminolevulinate
Step 2 of 4: Porphobilinogen deaminase, gene hemC (Ping_3642), UniProt A1T0R0, EC 2.5.1.61
  4 porphobilinogen + H2O = hydroxymethylbilane + 4 NH4(+) [RHEA:13185]
  Cofactors: dipyrromethane
  Evidence for the pathway: by sequence model
Step 4 of 4: Uroporphyrinogen decarboxylase, gene hemE (Ping_3222), UniProt A1SZJ4, EC 4.1.1.37
  uroporphyrinogen III + 4 H(+) = coproporphyrinogen III + 4 CO2 [RHEA:19865]
  Location: Cytoplasm
  Function: Catalyzes the decarboxylation of four acetate groups of uroporphyrinogen-III to yield coproporphyrinogen-III.
  Evidence for the pathway: by sequence model
